# Putative sorbitol/mannitol transport system
KEGG module M00200
Type: Structural complex Pathway ko02010 Brite ko02000 Comment Stoichiometry: 1:1:1:2 Substrate: D-Sorbitol [CPD: C00794 ], D-Mannitol [CPD: C00392 ] Reference module
This entry has been withdrawn from the current release.

Required orthologs, block by block
(1) complex of polyol transport system substrate-binding protein (smoE, mtlE, K10227) + polyol transport system permease protein (smoF, mtlF, K10228) + polyol transport system permease protein (smoG, mtlG, K10229) + [K10230 (K10230) or cellobiose transport system ATP-binding protein (ABC.CEB.A, msiK, K10243)]

Logical definition
K10227+K10228+K10229+(K10230,K10243)
